Schematic diagram showing the effect of prenatal exposure to VPA on the pathological changes in the brains of young-adult male offspring
Alterations in Tau Protein Level and Phosphorylation State in the Brain of the Autistic-Like Rats Induced by Prenatal Exposure to Valproic Acid. Magdalena Gąssowska-Dobrowolska, et al. Int J Mol Sci. 2021 Mar;22(6):3209. PMC8004207, F17

Schematic diagram showing the effect of prenatal exposure to VPA on the pathological changes in the brains of young-adult male offspring. A single i.p. injection of VPA at 12.5 days of pregnancy induced a disturbance in homeostasis of microtubule-associated proteins (significantly decrease in the level of α/β-tubulin together with an excessive rise in total Tau level) in the hippocampus and cerebral cortex of young-adult offspring. Additionally, hyperphosphorylation of Tau protein (significantly increase in the level of pTau(Ser396) and pTau(Ser416)) was observed exclusively in the cerebral cortex of VPA rats. The effect of VPA on the potential molecular mechanisms responsible for Tau dyshomeostasis as well as the Tau-kinases activity was brain structure-specific. In the hippocampus, deregulation of Akt/GSK-3β/mTORC1 pathway and activation of CDK5 kinase have been proposed as potential triggers of a molecular cascade leading to Tau accumulation. In turn, in the cerebral cortex, the involvement of MAPK-ERK1/2/mTORC1 signalling deregulation in Tau dyshomeostasis is suggested. Moreover, in addition to the CDK5 kinase, the involvement of ERK1/2 and p70S6K has been proposed as critical in the stimulation of Tau protein phosphorylation in the cerebral cortex of VPA offspring.

Candidate Homo sapiens genes, from OCR of the figure and alias matching: TSC2, RHEB, TSC1
